MNXR161488: Phospholipid: diacylglycerol acyltransferase (16:1(9Z)/16:0/18:2(9Z,12Z))

Reaction: 1,2-Diacyl-sn-glycerol(16:1(9Z)/16:0) (MNXM1091520) + Phosphatidylcholine(18:2(9Z,12Z)/18:2(9Z,12Z)) (MNXM1093777) = 1-18:2(9Z,12Z)-2-lysophosphatidylcholine (MNXM1091653) + Triacylglycerol (16:1(9Z)/16:0/18:2(9Z,12Z)) (MNXM1094192)
Not balanced or not checked.

The same reaction in each source database:
- BiGG PLDAGAT_HDE_PALM_LNA_PC_5_c (Phospholipid: diacylglycerol acyltransferase (16:1(9Z)/16:0/18:2(9Z,12Z))): 1-18:2(9Z,12Z)-2-lysophosphatidylcholine + Triacylglycerol (16:1(9Z)/16:0/18:2(9Z,12Z)) = 1,2-Diacyl-sn-glycerol(16:1(9Z)/16:0) + Phosphatidylcholine(18:2(9Z,12Z)/18:2(9Z,12Z))
